Organism: Staphylococcus saprophyticus subsp. saprophyticus (strain ATCC 15305 / DSM 20229 / NCIMB 8711 / NCTC 7292 / S-41)

Sub-pathway: sn-glycerol 3-phosphate from glycerol
Step 1 of 1: Glycerol kinase, gene glpK (SSP1460), UniProt Q49X93, EC 2.7.1.30
  glycerol + ATP = sn-glycerol 3-phosphate + ADP + H(+) [RHEA:21644]
  Regulation: Activated by phosphorylation and inhibited by fructose 1,6-bisphosphate (FBP).
  Evidence for the pathway: by sequence model

Sub-pathway: glycerone phosphate from sn-glycerol 3-phosphate (aerobic route)
Step 1 of 1: Aerobic glycerol-3-phosphate dehydrogenase, gene glpD (SSP1459), UniProt Q49X94, EC 1.1.5.3
  a quinone + sn-glycerol 3-phosphate = dihydroxyacetone phosphate + a quinol [RHEA:18977]
  Cofactors: FAD
  Location: Cytoplasm

Pathway: glycerol degradation via glycerol kinase pathway (polyol metabolism) in Staphylococcus saprophyticus subsp. saprophyticus (strain ATCC 15305 / DSM 20229 / NCIMB 8711 / NCTC 7292 / S-41).
